Protein: Ppp1r12a (protein phosphatase 1, regulatory subunit 12A)
Species: Mus musculus
Database: PhosphoSitePlus regulatory sites
Protein type: Motility/polarity/chemotaxis; PHOSPHATASE; Protein phosphatase, regulatory subunit
UniProt: Q9DBR7

Modified sites with a known effect (4):
- K442 monomethylation: SWRLGLRkTGSYGAL | function: protein stabilization | PMID 21115810
- T694 phosphorylation: ARQSRRStQGVTLTD | function: enzymatic activity, inhibited; phosphorylation | note: induces MLC phosphorylation | PMID 10601309; 37057180
- T852 phosphorylation: PREKRRStGVSFWTQ | function: enzymatic activity, inhibited | PMID 30377223
- S909 phosphorylation: SLLGRSAsYSYLEDR | function: molecular association, regulation | protein binding: 14-3-3 zeta (induced) | PMID 26702834
